Organism: Homo sapiens
EC: 4.2.-.-
Location: Peripheral membrane protein; Endoplasmic reticulum membrane; Cytoplasmic side; Golgi apparatus
General function: Involved in catalytic activity
Specific function: Involved in antiviral defense. May impair virus budding by disrupting lipid rafts at the plasma membrane, a feature which is essential for the budding process of many viruses. Acts through binding with and inactivating FPPS, an enzyme involved in synthesis of cholesterol, farnesylated and geranylated proteins, ubiquinones dolichol and heme. Plays a major role in the cell antiviral state induced by type I and type II interferon. Displays antiviral effect against HIV-1 virus, hepatitis C virus, human cytomegalovirus, and aphaviruses, but not vesiculovirus
Domains: Radical_SAM (PF04055)

## Associated metabolites
Heme; S-Adenosylmethionine

## Gene Ontology
Function: iron-sulfur cluster binding; metal cluster binding; catalytic activity; binding

## References
PMID 15815621, PMID 15489334, PMID 18005724, PMID 9391139, PMID 11752458, PMID 15890971, PMID 16108059, PMID 16150475, PMID 16849320, PMID 16982913, PMID 17686841, PMID 18005719

Protein: Radical S-adenosyl methionine domain-containing protein 2 (gene RSAD2, UniProt Q8WXG1, HMDBP08666, locus 2p25.2); also called Cytomegalovirus-induced gene 5 protein, Viperin, Virus inhibitory protein, endoplasmic reticulum-associated, interferon-inducible